yifE
Escherichia coli K-12 MG1655, RegulonDB 14.5

Location: 3948086-3948424, forward strand
Promoter sequences: the transcription start is the capital letter

Genes in order:
1. maoP (b3764): macrodomain Ori protein

Transcription units:
- maoP; activated by RybB, HdfR. Weak evidence.
